GALNT3: pathway-derived functional interactions
Reactome functional interaction network. Organism: Homo sapiens.

- GALNT3 acts on [catalysis] FGF23, MUC1, MUC12, MUC13, MUC15, MUC16, MUC17, MUC19, MUC2, MUC20, MUC21, MUC3A, MUC3B, MUC4, MUC5AC, MUC5B, MUC6, MUC7, MUCL1.
- GALNT3 is acted on by [expression control] TFAP2A.